Pathway: L-isoleucine biosynthesis
Organism: Rhodospirillum rubrum (strain ATCC 11170 / ATH 1.1.1 / DSM 467 / LMG 4362 / NCIMB 8255 / S1)

Class: Amino-acid biosynthesis

Sub-pathway: L-isoleucine from 2-oxobutanoate
Step 2 of 4: Ketol-acid reductoisomerase (NADP(+)), gene ilvC (Rru_A0469), UniProt Q2RX71, EC 1.1.1.86
  (2R)-2,3-dihydroxy-3-methylbutanoate + NADP(+) = (2S)-2-acetolactate + NADPH + H(+) [RHEA:22068]
  (2R,3R)-2,3-dihydroxy-3-methylpentanoate + NADP(+) = (S)-2-ethyl-2-hydroxy-3-oxobutanoate + NADPH + H(+) [RHEA:13493]
  Cofactors: Mg(2+)
  Function: Involved in the biosynthesis of branched-chain amino acids (BCAA). Catalyzes an alkyl-migration followed by a ketol-acid reduction of (S)-2-acetolactate (S2AL) to yield (R)-2,3-dihydroxy-isovalerate. In the isomerase reaction, S2AL is rearranged via a Mg-dependent methyl migration to produce 3-hydroxy-3-methyl-2-ketobutyrate (HMKB). In the reductase reaction, this 2-ketoacid undergoes a metal-dependent reduction by NADPH to yield (R)-2,3-dihydroxy-isovalerate.
  Evidence for the pathway: by sequence model
Step 3 of 4: Dihydroxy-acid dehydratase, gene ilvD (Rru_A1786), UniProt Q2RTF9, EC 4.2.1.9
  (2R)-2,3-dihydroxy-3-methylbutanoate => 3-methyl-2-oxobutanoate + H2O [RHEA:24809]
  (2R,3R)-2,3-dihydroxy-3-methylpentanoate => (S)-3-methyl-2-oxopentanoate + H2O [RHEA:27694]
  Cofactors: [2Fe-2S] cluster, Mg(2+)
  Evidence for the pathway: by sequence model
